ethanol degradation II

Organism: Homo sapiens
Source: HumanCyc 17.1

Reaction steps:
1. ethanol + NAD+ <=> H+ + acetaldehyde + NADH (EC 1.1.1.1; ALCOHOL-DEHYDROG-RXN)
   enzyme: ethanol:NAD+ oxidoreductase, encoded by ADH1B; inhibited by 4-methylpyrazole, N-isopropylformamide, a sulfoxide; evidence: experimental, PMID 12726989. Note: Multiple forms and gene loci for human alcohol dehydrogenase (ADH) have been identified and characterized [PMID 11398342, 7957198]. The family of alcohol dehydrogenases consists of up to 20 distinct isoenzymes. Members of this family metabolize a wide variety of substrates including ethanol, retinol, other aliphatic alcohols, hydroxysteroids, and lipid peroxidation products [PMID 8239669]. Alcohol dehydrogenase 2 (alcohol:NAD+ oxidoreductase) exhibits high activity for ethanol oxidation and plays a major role in oxidative ethanol degradation [PMID 8248232]. Four major classes of ADHs have been identified in humans and differentiated on the basis of physical properties, structure, and tissue distribution [PMID 3066190, 12818203]. Class I ADHs are widespread but show significant activity variability across different tissues. Conversely, class II ADHs have limited tissue distribution whilst class III ADHs are abundant but show little variability of activity [PMID 8032161]. Under normal physiological conditions, class I alcohol dehydrogenases (alcohol dehydrogenase 2) mediate the majority of hepatic ethanol oxidation [PMID 8248232]. The distribution of isoenzymes varies by tissue such that the relative activities of the different ADH classes vary from tissue to tissue [PMID 8239669, 1616124, 12870777]. For example, in pancreas class III isoenzyme exhibited the highest activity of all ADH isoenzymes tested and it was about 7 times higher than the activity of class I but the activities of II and IV were low [PMID 12870777]. Furthermore, the relative activity of ADHs within a given tissue may vary by gender [PMID 12870777]. For example, ADH isoenzyme activities have been measured in the livers of male and female patients and total ADH and class I and II activities were found to be significantly higher in males than in females [PMID 12696080]. Alcohol dehydrogenases function as dimers which arise from association of eight distinct subunits (alpha, beta 1, beta 2, beta 3, gamma 1, gamma 2, pi and chi) into active dimeric molecules. Subunits hybridize within but not between classes [PMID 3569190]. There are three types of subunit in class I - alpha, beta and gamma [PMID 2347582]. All known isoenzymes (homodimeric and heterodimeric) have been isolated and purified to homogeneity [PMID 3569190]. Kinetic studies of the isoenzymes demonstrate marked differences in substrate and inhibitor specificities and catalytic activities [PMID 3619918, 8239669]. For example, the Km values for NAD+ and ethanol vary up to 1,000-fold across isoenzymes. Polymorphic variants, including a common functional variant of class I ADHs have also been identified [PMID 3066190, 2679216]. Variants show distinct kinetic properties [PMID 2398055]. A common variant results from a single nucleotide polymorphism [PMID 2547609]. The presence of variants may influence the risk and severity of alcoholism [PMID 12351924].
2. H2O + NAD+ + acetaldehyde => acetate + 2 H+ + NADH (EC 1.2.1.3; RXN66-3)
   enzyme: acetaldehyde dehydrogenase, encoded by ALDH3A2; located in peroxisomal membrane. Note: Mutations in gene HS01061 encoding fatty aldehyde dehydrogenase are responsible for Sjogren-Larsson syndrome, a rare autosomal recessive neurocutaneous disorder characterized by mental retardation, spasticity and ichthyosis [PMID 10577908, 8528251, 7485163, 7894487]. This fatty aldehyde dehydrogenase was suggested to be involved in the α-oxidation of 3-methyl-branched fatty acids [PMID 9662422]. Later work identified this enzyme as being involved the breakdown of phytol. Fibroblasts derived from Sjogren Larsson syndrome patients were found to be defcient in the conversion of phytol to phytenate, suggesting the involvement of this enzyme in the conversion of phytol to phytenate via phytenal [PMID 15110319]. The gene encoding this enzyme is expressed in a variety of tissues, although the expression level in liver and skeletal muscle was higher than in other tissues [PMID 9070922]. Human cell lines expressing splice variants of the mouse enzyme were studied imunochemically. Variant FALDH-V was detected only in peroxisomal membranes. The remaining variants, including the predominant form FALDH-N, were detected in the endoplasmic reticulum. Metabolomics analysis showed that the FALDH-V variant is the key enzyme in the degradation of phytol and phytanate. However both variants were suggested to protect peroxisomes against oxidative stress [PMID 17510064]. See pathways phytol degradation, fatty acid α-oxidation II and fatty acid α-oxidation III.
   enzyme: acetaldehyde dehydrogenase, encoded by ALDH2; evidence: experimental, PMID 10631996. Note: Aldehyde dehydrogenases catalyze the pyridine nucleotide-dependent oxidation of aldehydes to acids [PMID 12616643]. Aldehyde dehydrogenase 2 (ALDH2) is a mitochondrial enzyme [PMID 3582651] that has relatively high affinity for acetaldehyde such that under physiological conditions it mediates essentially all hepatic acetaldehyde oxidation. The active enzyme is a homotetramer [PMID 12081471] and exhibits a relatively low Km for acetaldehyde (0.2 +/- 0.02 uM) [PMID 8155713]. By comparison, the liver cytosolic aldehyde dehydrogenase isoenzyme (ALDH-1) has a Km for acetaldehyde that is approximately three orders of magnitude greater [PMID 8155713]. ALDH2 is one of three distinct aldehyde dehydrogenase isolated from the human liver [PMID 3610592, 4065146]. Isoenzymes are differentiated based on electrophoretic mobility, kinetic properties, and subcellular localizations. The broader superfamily of human aldehyde dehydrogenases consists of at least 17 distinct enzymes differentiated on the basis of physical properties, tissue distribution, subcellular location, substrate specificity, and cofactor preference. The chromosomal locations and organization of all genes encoding members of this superfamily have been defined [PMID 12616643, 1306115]. A variant of the enzyme that results from a single nucleotide polymorphism (SNP) of the ALDH2 gene is found in approximately 50% of the Asian population [PMID 4015823]. The SNP is associated with phenotypic reduction of catalytic activity in both heterozygotes and homozygotes. This reduced activity is caused by a structural point mutation at amino acid position 487 resulting in substitution of Lys for Glu (E487K) [PMID 11398342]. Reduced ALDH2 activity results in higher acetaldehyde levels after alcohol intake and this is thought to contribute to the flushing and other vasomotor symptoms observed in some Asians after alcohol consumption [PMID 8903321]. The reduced catalytic activity of the variant enzyme results from an increased Km for NAD(+) and a decreased specific activity. Heterotetramers of human liver mitochondrial (class 2) aldehyde dehydrogenase have been expressed in Escherichia coli. Km for NAD of recombinant human enzyme increased more than 150-fold. Furthermore, heterotetrameric enzymes exhibited 16-18% of the activity of "wild type" enzyme whilst E487K homotetramers exhibited 8% of native enzyme activtiy, i.e., in heterotetramers composed of both subunit types, the variant subunit was dominant over the wild type [PMID 11009616, 8940116]. The structure of bovine mitochondrial aldehyde dehydrogenase 2 has been solved at 2.65A in its free form. The form complexed with NAD+ has also been solved (to 2.75A). The structure consists of three domains; a small three-stranded beta-sheet domain and two dinucleotide-binding domains. The beta sheet plays a role in subunit interactions [PMID 9195888, 12081471, 10631996]
3. acetate + coenzyme A + ATP <=> diphosphate + AMP + acetyl-CoA (EC 6.2.1.1; ACETATE--COA-LIGASE-RXN)
   enzyme: acetyl-coA synthetase, encoded by ACSS2; inhibited by acetoacetate (competitive), propanoate (competitive); located in cytosol; evidence: experimental, PMID 10843999. Note: acetyl-coA synthetase catalyzes the activation of acetate with coenzyme A for use in lipid synthesis and energy generation [PMID 12065293]. The gene encoding this protein has been cloned and expressed in human cells, and the enzyme was found to be a monomer. The recombinant enzyme produced acetyl-CoA from acetate in a reaction that required ATP [PMID 10843999].
   enzyme: Acetyl-coenzyme A synthetase 2-like, mitochondrial, encoded by ACSS1; located in mitochondrion
   enzyme: Acyl-CoA synthetase short-chain family member 3, mitochondrial, encoded by ACSS3; located in cytoplasm
   enzyme: Acetyl-coenzyme A synthetase, cytoplasmic, encoded by ACSS2; located in cytosol. Note: acetyl-coA synthetase catalyzes the activation of acetate with coenzyme A for use in lipid synthesis and energy generation [PMID 12065293]. The gene encoding this protein has been cloned and expressed in human cells, and the enzyme was found to be a monomer. The recombinant enzyme produced acetyl-CoA from acetate in a reaction that required ATP [PMID 10843999].

Genes (6): ADH1B, ALDH3A2, ALDH2, ACSS2, ACSS1, ACSS3

Identifier: PWY66-21
Pathway class: Ethanol Degradation
Evidence: computational, experimental

Summary:
This ethanol degradation pathway begins with conversion of ethanol to acetaldehyde by cytosolic alcohol dehydrogenase. The resulting acetaldehyde passes into the mitochondrial compartment where it is converted to acetate (by mitochondrial aldehyde dehydrogenase). Should acetate be activated to acetyl-CoA within the liver, it would not be oxidized by the Krebs cycle because of the prevailing high ratio of NADH + H / NAD+ within the liver mitochondrial matrix. Consequently, acetate leaves the mitochondrial compartment and the hepatocyte to be metabolised by extra-hepatic tissues. Extrahepatic tissues take up acetate where it is converted to acetyl-CoA [PMID 11420176]. Four distinct human ethanol degradation pathways have been described - three oxidative pathways and one nonoxidative pathway. All oxidative pathways mediate the oxidation of ethanol to acetaldehye which is then oxidized to acetate for subsequent extra-hepatic activation to acetyl-CoA [PMID 11420176]. Oxidative pathways are differentiated based on the enzyme/mechanism by which ethanol is oxidized to acetaldehyde. The present pathway utilizes cytoplasmic alcohol dehydrogenase with the other two oxidative pathways utilizing endoplasmic reticulum Microsomal Ethanol Oxidizing System (MEOS) and peroxisomal catalase, respectively. MEOS is also known as Cytochrome P450 2E1. The nonoxidative pathway is less well characterized but produces fatty acid ethyl esters (FAEEs) as primary end products [PMID 12456329]. Oxidative and nonoxidative pathways have been demonstrated in a range of tissues including gastric, pancreatic, hepatic and lung. Inhibition of oxidative ethanol degradation pathways raises both hepatic and pancreatic FAEE levels demonstrating that oxidative and nonoxidative pathways are alternative metabolically linked pathways. Pancreatic ethanol metabolism occurs predominantly by the nonoxidative pathway but oxidative routes to acetaldehyde have also been demonstrated in the pancreas - the cytochrome P450 2E1 & alcohol dehydrogenase pathways [PMID 12870777]. Ethanol metabolism occurs predominantly in the liver and the resulting oxidative metabolite acetaldehyde is thought to play a role in alcohol induced liver injury. Additionally, there is now solid evidence that FAEEs also play a role in alcoholic pancreatitis [PMID 12065293]. Blood and organ levels of FAEEs are raised by ethanol consumption with the highest concentration observed in the pancreas. FAEE generation from ethanol is greater in the pancreas than in any other organ suggesting that the pancreatic pathway contributes to raised blood and organ FAEE levels [PMID 12065293]. Under conditions of acute ethanol consumption, the majority of ethanol is degraded by the hepatic oxidative pathways predominantly the alcohol dehydrogenase mediated pathway. However, under conditions of chronic ethanol consumption, hepatic MEOS activity and nonoxidative pathways are induced and quantitatively make a greater contribution to ethanol catabolism. The stimulatory effect of ethanol on Cytochrome P450 2E1 levels results in increased oxygen consumption, production of excess free radicals and increased metabolism of ethanol, vitamin A and testosterone - the chronic effects of which contribute to depletion of antioxidative activity. Antioxidative deficiency (glutathione, vitamin E, phosphatidylcholine) and excess free radicals are believed to subsequently contribute to the progression of alcoholic liver disease [PMID 12901271]. Polymorphic loci for genes encoding enzymes of ethanol degradation pathways have been identified and resulting variant isoenzymes characterized and found to exhibit distinct kinetic properties. Indeed, genetically determined differences in ethanol metabolism may, in part, account for the variability of individual susceptibility to the physical complications of alcohol abuse [PMID 3519419].
